Signalling family: ApoE signalling
Organism: Homo sapiens
Source: CellChatDB v2

Ligand -> receptor pairs (+ joins subunits):
APOE -> TREM2+TYROBP (cell-cell contact; PMID 27477015)

Ligand-side genes: APOE (Apolipoprotein E)
Receptor genes: TREM2 (Triggering receptor expressed on myeloid cells 2); TYROBP (TYRO protein tyrosine kinase-binding protein)